MNXR122393: RXN-8597.c

Reaction: diphosphate + (+)-beta-bulgarene = (2E,6E)-farnesyl diphosphate
Mass and charge balanced.
Compounds:
- diphosphate (MNXM11; chebi:33019), HO7P2, charge -3, SMILES [H]OP(=O)([O-])OP(=O)([O-])[O-]
- (+)-beta-bulgarene (MNXM13431; metacycM:CPD-8796), C15H24, charge 0, SMILES CC1=CC[C@@H]2C(C)=CC[C@@H](C(C)C)[C@H]2C1
- (2E,6E)-farnesyl diphosphate (MNXM1363833; chebi:175763), C15H25O7P2, charge -3, SMILES CC(C)=CCC/C(C)=C/CC/C(C)=C/COP(=O)([O-])OP(=O)([O-])[O-]
EC numbers: 4.2.3; 4.2.3.-

The same reaction in each source database:
- MetaCyc RXN-8597: (2E,6E)-farnesyl diphosphate => (+)-beta-bulgarene + diphosphate
- ModelSEED rxn25024 (RXN-8597.c): Farnesyldiphosphate = PPi + H+ + (+)-beta-bulgarene
